# The Porphyrin-based Nanopore (PorNP) Family (TC 1.D.55)

Transporter Classification Database family. Class 1: Channels/Pores; subclass 1.D: Non-Ribosomally Synthesized Channels.

A porphyrin-based nanopore has been constructed through a bilayer lipid membrane (BLM) (Satake et al. 2008). The macrocyclic porphyrin (inner diameter = ca. 2.1 nm), having six carboxylic acid groups directed up and down, was synthesized by self-assembly of three trisporphyrins, metathesis linking, and subsequent hydrolysis. The porphyrin was incorporated into a soybean lecithin based BLM, and the ion currents through the nanopore were observed under 500 mM KCl, LiCl, CaCl2, and tetraalkylammonium chloride solutions, indicating formation of a large pore through BLM. Blocking of the ion current was achieved by addition of the polycationic fourth-generation PAMAM dendrimer (Satake et al. 2008).